Organism: Mesoplasma florum (strain ATCC 33453 / NBRC 100688 / NCTC 11704 / L1) (Acholeplasma florum)

Sub-pathway: UMP from uracil
Step 1 of 1: Uracil phosphoribosyltransferase, gene upp (Mfl107), UniProt Q6F210, EC 2.4.2.9
  UMP + diphosphate = 5-phospho-alpha-D-ribose 1-diphosphate + uracil [RHEA:13017]
  Cofactors: Mg(2+)
  Regulation: Allosterically activated by GTP.
  Function: Catalyzes the conversion of uracil and 5-phospho-alpha-D-ribose 1-diphosphate (PRPP) to UMP and diphosphate.
  Evidence for the pathway: by sequence model

Pathway: UMP biosynthesis via salvage pathway (pyrimidine metabolism) in Mesoplasma florum (strain ATCC 33453 / NBRC 100688 / NCTC 11704 / L1) (Acholeplasma florum).
